CTP biosynthesis via salvage pathway in Streptococcus pyogenes serotype M49 (strain NZ131)

Class: Pyrimidine metabolism

Sub-pathway: CTP from cytidine
Step 1 of 3: Uridine kinase, gene udk (Spy49_1090c), UniProt B5XM21, EC 2.7.1.48
  uridine + ATP = UMP + ADP + H(+) [RHEA:16825]
  cytidine + ATP = CMP + ADP + H(+) [RHEA:24674]
  Location: Cytoplasm
  Evidence for the pathway: by sequence model
